MNXR167307: reaction in the MetaNetX namespace

Reaction: (9Z)-octadecenoyl-CoA + a 1-acyl-sn-glycero-3-phosphate = a 1-acyl-2-(9Z-octadecenoyl)-sn-glycero-3-phosphate + CoA
Not balanced or not checked.
Compounds:
- (9Z)-octadecenoyl-CoA (MNXM1364155; chebi:57387), C39H64N7O17P3S, charge -4, SMILES CCCCCCCC/C=C\CCCCCCCC(=O)SCCNC(=O)CCNC(=O)[C@H](O)C(C)(C)COP(=O)([O-])OP(=O)([O-])OC[C@H]1O[C@@H](N2C=NC3=C2N=CN=C3N)[C@H](O)[C@@H]1OP(=O)([O-])[O-]
- a 1-acyl-sn-glycero-3-phosphate (MNXM728506; chebi:57970), C4H6O7P*, charge -2, SMILES [*]C(=O)OC[C@@H](O)COP(=O)([O-])[O-]
- a 1-acyl-2-(9Z-octadecenoyl)-sn-glycero-3-phosphate (MNXM146786; chebi:74917), C22H38O8P*, charge -2, SMILES [*]C(=O)OC[C@H](COP(=O)([O-])[O-])OC(=O)CCCCCCC/C=C\CCCCCCCC
- CoA (MNXM727276; chebi:57287), C21H32N7O16P3S, charge -4, SMILES CC(C)(COP(=O)([O-])OP(=O)([O-])OC[C@H]1O[C@@H](N2C=NC3=C2N=CN=C3N)[C@H](O)[C@@H]1OP(=O)([O-])[O-])[C@@H](O)C(=O)NCCC(=O)NCCS

The same reaction in each source database:
- Rhea 37427: a 1-acyl-sn-glycero-3-phosphate + (9Z)-octadecenoyl-CoA = a 1-acyl-2-(9Z-octadecenoyl)-sn-glycero-3-phosphate + CoA
